Organism: Mus musculus

Receptors in cell-cell communication lists:
- Pgr (Progesterone receptor): listed by CellTalkDB; PMID 28245452

Ligand: Prl8a2